Pathway figure: Modularisation of published and novel models toward a complex KIR2DL4 pathway in pbNK cell
Paper: Modularisation of published and novel models toward a complex KIR2DL4 pathway in pbNK cell. Nurul Izza Ismail, et al. MethodsX. 2022;9:101760. PMC9237949, F7
Candidate Homo sapiens genes, from OCR of the figure and alias matching: SYK, LYN, GRB2

Caption: Schematic diagram of the FCεRIγ signalling pathways. Two sets of experimental data were available in the literature for this pathway; Tsang et al. (2008) and Faeder et al. (2003) . In this model, we simulated the phosphorylation of Grb2 and Syk downstream to the activation of FCεRIγ.
